Isopentenyl diphosphate biosynthesis via DXP pathway in Acidithiobacillus ferrooxidans (strain ATCC 53993 / BNL-5-31) (Leptospirillum ferrooxidans (ATCC 53993))

Class: Isoprenoid biosynthesis

Sub-pathway: isopentenyl diphosphate from 1-deoxy-D-xylulose 5-phosphate
Step 1 of 6: 1-deoxy-D-xylulose 5-phosphate reductoisomerase, gene dxr (Lferr_1166), UniProt B5EQQ4, EC 1.1.1.267
  1-deoxy-D-xylulose 5-phosphate + NADPH + H(+) => 2-C-methyl-D-erythritol 4-phosphate + NADP(+) [RHEA:13717]
  Cofactors: Mg(2+), Mn(2+)
  Evidence for the pathway: by sequence model
Step 2 of 6: 2-C-methyl-D-erythritol 4-phosphate cytidylyltransferase, gene ispD (Lferr_0540), UniProt B5EMB5, EC 2.7.7.60
  2-C-methyl-D-erythritol 4-phosphate + CTP + H(+) = 4-CDP-2-C-methyl-D-erythritol + diphosphate [RHEA:13429]
  Function: Catalyzes the formation of 4-diphosphocytidyl-2-C-methyl-D-erythritol from CTP and 2-C-methyl-D-erythritol 4-phosphate (MEP).
  Evidence for the pathway: by sequence model
Step 5 of 6: 4-hydroxy-3-methylbut-2-en-1-yl diphosphate synthase (flavodoxin), gene ispG (Lferr_1605), UniProt B5EJF3, EC 1.17.7.3
  (2E)-4-hydroxy-3-methylbut-2-enyl diphosphate + oxidized [flavodoxin] + H2O + 2 H(+) = 2-C-methyl-D-erythritol 2,4-cyclic diphosphate + reduced [flavodoxin] [RHEA:43604]
  Cofactors: [4Fe-4S] cluster
  Function: Converts 2C-methyl-D-erythritol 2,4-cyclodiphosphate (ME-2,4cPP) into 1-hydroxy-2-methyl-2-(E)-butenyl 4-diphosphate.
  Evidence for the pathway: by sequence model
Step 6 of 6: 4-hydroxy-3-methylbut-2-enyl diphosphate reductase, gene ispH (Lferr_2858), UniProt B5ERJ7, EC 1.17.7.4
  isopentenyl diphosphate + 2 oxidized [2Fe-2S]-[ferredoxin] + H2O = (2E)-4-hydroxy-3-methylbut-2-enyl diphosphate + 2 reduced [2Fe-2S]-[ferredoxin] + 2 H(+) [RHEA:24488]
  dimethylallyl diphosphate + 2 oxidized [2Fe-2S]-[ferredoxin] + H2O = (2E)-4-hydroxy-3-methylbut-2-enyl diphosphate + 2 reduced [2Fe-2S]-[ferredoxin] + 2 H(+) [RHEA:24825]
  Cofactors: [4Fe-4S] cluster
  Function: Catalyzes the conversion of 1-hydroxy-2-methyl-2-(E)-butenyl 4-diphosphate (HMBPP) into a mixture of isopentenyl diphosphate (IPP) and dimethylallyl diphosphate (DMAPP). Acts in the terminal step of the DOXP/MEP pathway for isoprenoid precursor biosynthesis.
  Evidence for the pathway: by sequence model
